Candidate Homo sapiens genes, from OCR of the figure and alias matching: MMP21, MMP1, MMP3, MMP8, MMP16, MMP17, MMP7, MMP27, MMP25, MMP15, MMP2, MMP19, MMP24, MMP10, MMP14, MMP9, MMP12, MMP13, MMP28, MMP11, MMP20, MMP23B

Caption: Apoptosis signaling activated by Cap and DHC in U251 cells. Cap- and DHC-induce apoptosis in human glioma cancer cells through a reactive oxygen species and Ca2+-mediated mitochondrial pathway, which is associated with opening the MPTP, dissipating the MMP, releasing cyto c to the cytosol and activating caspase-9 and caspase-3. Cap, capsaicin; DHC, dihydrocapsaicin; ROS, reactive oxygen species; MPTP, mitochondrial permeability transition pore; MMP, mitochondrial membrane potential; cyto C, cytochrome C.
Paper: Capsaicin and dihydrocapsaicin induce apoptosis in human glioma cells via ROS and Ca2+-mediated mitochondrial pathway. Le Xie, et al. Mol Med Rep. 2016 Nov;14(5):4198-4208. PMC5101924, F6
Pathway figure: Apoptosis signaling activated by Cap and DHC in U251 cells
